Transcription factor: SPI1 (Spi-1 proto-oncogene)
Species: Homo sapiens
Database: TRRUST v2
Content: regulatory links found by sentence-based text mining and checked by hand

Activated targets (22):
- NCF2 (neutrophil cytosolic factor 2): PMID 10570299, 20025940
- ACP5 (acid phosphatase 5, tartrate resistant): PMID 11481336
- FCER1A (Fc epsilon receptor Ia): PMID 11971001, 24639354
- RNASE2 (ribonuclease A family member 2): PMID 9490699
- PEBP1 (phosphatidylethanolamine binding protein 1): PMID 9334192
- ITGB2 (integrin subunit beta 2): PMID 9295016, 8670251
- ITGAM (integrin subunit alpha M): PMID 15163413, 8095266, 9295016
- CYBB (cytochrome b-245 beta chain): PMID 9593745, 10233904
- CTSS (cathepsin S): PMID 16365419
- PTGIR (prostaglandin I2 receptor): PMID 19118563
- CD40 (CD40 molecule): PMID 10823830
- CCL2 (C-C motif chemokine ligand 2): PMID 24429361
- IFIT3 (interferon induced protein with tetratricopeptide repeats 3): PMID 21176776
- ALOX15 (arachidonate 15-lipoxygenase): PMID 16320347
- CLEC4G (C-type lectin domain family 4 member G): PMID 19111020
- IL1B (interleukin 1 beta): PMID 17386941, 10801783
- PRG2 (proteoglycan 2, pro eosinophil major basic protein): PMID 12202480
- GATA1 (GATA binding protein 1): PMID 20304827, 11001896
- CSF3R (colony stimulating factor 3 receptor): PMID 7964503, 10453008
- CXCR1 (C-X-C motif chemokine receptor 1): PMID 9867862
- IL5 (interleukin 5): PMID 19487701
- TLR4 (toll like receptor 4): PMID 16785240, 20956019, 10734131

Repressed targets (6):
- BCL6 (BCL6 transcription repressor): PMID 19564417
- CD68 (CD68 molecule): PMID 12676954
- ITGAX (integrin subunit alpha X): PMID 9295016, 7678251
- MACROD1 (mono-ADP ribosylhydrolase 1): PMID 19698236
- MAPK1 (mitogen-activated protein kinase 1): PMID 22075620
- PARG (poly(ADP-ribose) glycohydrolase): PMID 19076642

Targets, direction not stated (34):
- P2RY10 (P2Y receptor family member 10): PMID 10567398
- CSF2RA (colony stimulating factor 2 receptor subunit alpha): PMID 7565736
- TNFRSF11A (TNF receptor superfamily member 11a): PMID 16083856
- FLI1 (Fli-1 proto-oncogene, ETS transcription factor): PMID 10523830
- TNF (tumor necrosis factor): PMID 10748079
- CCL5 (C-C motif chemokine ligand 5): PMID 10760799
- MNDA (myeloid cell nuclear differentiation antigen): PMID 8809111
- IL12B (interleukin 12B): PMID 11254706
- DAPK2 (death associated protein kinase 2): PMID 24038216
- SCARB2 (scavenger receptor class B member 2): PMID 8007948
- CTSG (cathepsin G): PMID 16019164
- SCARB1 (scavenger receptor class B member 1): PMID 8007948
- PRTN3 (proteinase 3): PMID 10677505
- BPI (bactericidal permeability increasing protein): PMID 14623259
- JCHAIN (joining chain of multimeric IgA and IgM): PMID 8406004
- CD22 (CD22 molecule): PMID 15892171
- CTSK (cathepsin K): PMID 15304486
- NSFL1C (NSFL1 cofactor): PMID 10542290
- CD163 (CD163 molecule): PMID 10725797
- BTK (Bruton tyrosine kinase): PMID 10362515
- ZNF300 (zinc finger protein 300): PMID 20471086
- WAS (WASP actin nucleation promoting factor): PMID 10066431
- ERAP2 (endoplasmic reticulum aminopeptidase 2): PMID 15691326
- FCGR1A (Fc gamma receptor Ia): PMID 10820245, 14734612
- MSR1 (macrophage scavenger receptor 1): PMID 7777517
- ITGA2B (integrin subunit alpha 2b): PMID 9305885
- MS4A1 (membrane spanning 4-domains A1): PMID 11226004, 15892171, 19769942
- STAT3 (signal transducer and activator of transcription 3): PMID 24429361
- FES (FES proto-oncogene, tyrosine kinase): PMID 7624145, 8657143
- MME (membrane metalloendopeptidase): PMID 15892171
- ELANE (elastase, neutrophil expressed): PMID 14732495, 16247445
- CSF1 (colony stimulating factor 1): PMID 9632776
- IL18 (interleukin 18): PMID 14991611
- HCK (HCK proto-oncogene, Src family tyrosine kinase): PMID 21993313
